# 2-Hydroxy carboxylate
KEGG compound C02929

[Properties]
- Formula: C2H3O3R

[Reactions]
- S-(2-Hydroxyacyl)glutathione + H2O <=> Glutathione + 2-Hydroxy carboxylate (R04090, EC 3.1.2.6)

[Comment]
- Generic compound in reaction hierarchy

[Cross-references]
- PubChem: 5851
- ChEBI: 52618
